OSAHS promotes vascular aging by impairing autophagy
Unveiling the molecular and cellular links between obstructive sleep apnea-hypopnea syndrome and vascular aging. Wei Liu, et al. Chin Med J (Engl). 2024 Dec 06;138(2). PMC11745861, F2

OSAHS promotes vascular aging by impairing autophagy. The impaired autophagy function associated with OSAHS may promote the development of vascular aging via the LC3 signaling pathway. ATG7: Recombinant autophagy related protein 7; HIF-1α: Hypoxia-inducible factor-1α; IH: Intermittent hypoxia; LC3: Light chain 3 protein; NAD+: Nicotinamide adenine dinucleotide; OSAHS: Obstructive sleep apnea-hypopnea syndrome; PE: Phosphatidylethanolamine
